Ortholog: nyctalopin
KEGG ortholog K08129
Symbol: NYX

[Diseases]
- Congenital stationary night blindness (H00787)

[Functional classification]
- KEGG Orthology (KO) > Brite Hierarchies > Protein families: signaling and cellular processes > Proteoglycans
- Proteoglycans > Extracellular matrix (ECM) proteoglycans > Small leucine-rich proteoglycan (SLRP) family > class IV

[Genes in model organisms]
- Homo sapiens (human): NYX
- Mus musculus (house mouse): Nyx
- Rattus norvegicus (rat): Nyx
- Danio rerio (zebrafish): nyx

[References]
- Pusch CM et al. The complete form of X-linked congenital stationary night blindness is caused by mutations in a gene encoding a leucine-rich repeat protein. Nat Genet 26:324-7 (2000) PMID:11062472
